Organism: Bos taurus
Type: enzyme
General function: Involved in nucleic acid binding

Associated metabolites:
trans-Aconitic acid; Zinc

Protein: ZNF777 protein (gene ZNF777, UniProt A6QPN3, BMDBP01773)